A KEGG ortholog group

[Pathways]
Nonribosomal peptide structures (map01054)

[Functional classification]
KEGG Orthology (KO) > Brite Hierarchies > Protein families: metabolism > Polyketide biosynthesis proteins
Polyketide biosynthesis proteins > Polyketide synthase (PKS) > PKS-NRPS hybrid > Bacterial type (modular) > Bleomycin synthetase

Name of this ortholog: nonribosomal peptide synthetase protein BlmV
KEGG ortholog K16107
Symbol: blmV

[References]
Du L et al. The biosynthetic gene cluster for the antitumor drug bleomycin from Streptomyces verticillus ATCC15003 supporting functional interactions between nonribosomal peptide synthetases and a polyketide synthase. Chem Biol 7:623-42 (2000) doi:10.1016/S1074-5521(00)00011-9
